SASP regulation
Cellular senescence in ageing: from mechanisms to therapeutic opportunities. Raffaella Di Micco, et al. Nat Rev Mol Cell Biol. ;22(2):75-95. PMC8344376, F2

Senescence-associated secretory phenotype (SASP) activation is a dynamic process that accompanies cell cycle exit initiated by senescence triggers. A core SASP programme comprises mainly proinflammatory interleukin-6 (IL-6), IL-8 and monocyte chemoattractant protein 1 (MCP1), regulated in an IL-1-dependent manner, and enzymes involved in extracellular matrix (ECM) remodelling, such as matrix metalloproteinases (MMPs), serine/cysteine proteinase inhibitors (SERPINs) and tissue inhibitors of metalloproteinases (TIMPs). More recently, additional core SASP effectors released as soluble molecules or in exosomes were identified, including GDF15, STC1 and MMP1. DNA damage response factors, including the upstream DNA damage response kinase induce SASP genes via nuclear factor-κB (NF-κB). The mitogen-activated protein kinase p38 also induces SASP genes by increasing the activity of NF-κB. Activation of several transcription factors and chromatin regulators has been implicated in SASP activation and regulation. NF-κB the transcription factor CCAAT/enhancer-binding protein-β (C/EBPβ) bind promoters of SASP genes and regulate their activation. GATA4 regulates NF-κB and SASP genes indirectly via IL-1 production. The mammalian target of rapamycin (mTOR) pathway also promotes SASP production through increased translation of subsets of mRNAs, including that encoding for IL-1α. In concert with transcription factors, the epigenetic reader bromodomain-containing protein 4 (BRD4), an acetylated histone-binding protein involved in oncogenesis, is recruited to superenhancers adjacent to SASP genes, thus contributing to the proper execution of cellular senescence. BRD4 binds acetylated histone H3 Lys27 (H3K27), thus competing with Polycomb repressor complex 2 (PRC2), which methylates the same histone residue (to give trimethylated H3K27) for transcriptional repression. Consistent with this, PRC2 inhibits SASP genes in senescent cells. More recently, the DNA sensor cyclic GMP–AMP synthase (cGAS) and the adaptor stimulator of interferon genes (STING) have been reported to be major regulators of the SASP programme across species and senescence modes, presumably by activating NF-κB and interferon response factor IRF3 on recognition of cytosol DNA and cytosolic chromatin fragments (CCFs). Aberrant activation of the cGAS–STING pathway could be linked to the downregulation of DNases (for example, DNase 2 and TREX1), enzymes normally involved in cytoplasmic DNA degradation. ATM, ataxia telangiectasia mutated; cGAMP, cyclic GMP–AMP; IL-1R, interleukin-1 receptor.

Possible Homo sapiens genes, matched automatically to the figure's text: DNASE2, TREX1, ATM, IRF3, BRD4, GATA4, STC1, MMP1, MTOR
Possible Mus musculus genes, matched automatically to the figure's text: Trex1, Atm, Irf3, Brd4, ac, Gata4, Stc1, Il1, Mtor
